Organism: Homo sapiens
Category: Metabolic

Description
Metabolites of sildenafil are predicted with biotransformer.

Proteins
Cytochrome P450 3A4 (CYP3A4, P08684)

Compounds and other labels in the diagram
Liver; Pipotiazine

References
PMID 35536252, PMID 11181494, PMID 3460094, PMID 3267210

Pathway: Pipotiazine Predicted Metabolism Pathway (SMP0174673, PW176351)